# Mitochondrial central dogma

Organism: Mus musculus
Source: MitoCarta3.0 (Rath et al. 2021, PMID:33174596)

mtRNA metabolism (76):
Myg1, Trit1, Ptcd2, Ddx28, Qtrt1, Trmu, Trmt1, Ngrn, Grsf1, Rpusd4, Prorp, Supv3l1, Pde12, Tfam, Trmt2b, Mto1, Mtpap, Ybey, Yrdc, Trmt5, Thg1l, Rmnd1, Alkbh1, Mterf1b, Trnt1,
Mrps7, Lactb2, Tefm, Rexo2, Fastkd1, Noa1, Angel2, Fastkd2, Trmt10c, Eral1, Fastk, Mrpl47, Rcc1l, Mettl15, Tfb2m, Mrm1, Cdk5rap1, Hsd17b10, Rpusd3, Trub2, Ptcd1, Gtpbp3, Mrpl12, Elac2, Mrm3,
Dus2, Pus1, Osgepl1, Ppa2, Fastkd3, Pnpt1, Dhx30, Top1mt, Mtres1, Polrmt, Rnaseh1, Mterf1a, Nsun4, Fastkd5, Mrm2, Tfb1m, Mrps9, Endog, Mettl8, Nsun3, Tbrg4, Mettl5, Nsun2, Mettl17, Lrpprc,
Slirp

Translation (155):
Chchd1, Mrpl44, Tsfm, Mrpl28, Mrpl24, Kars1, Mrpl11, Gfm2, Mrpl43, Aars2, Gatb, Mrpl15, Mrps16, Mrpl33, Mrm3, Qrsl1, Pdf, Mtrfr, Mrps9, Vars2, Ptcd3, Rmnd1, Gadd45gip1, Mrps22, Mrpl53,
Mterf3, Mtres1, Ears2, Pusl1, Fastkd2, Rars2, Mrpl38, Grsf1, Dars2, Mrps12, Fars2, Mrps17, Mrpl2, Nsun4, Mrpl1, Metap1d, Timm21, Dhx30, Mrps28, Mrpl46, Mrpl34, Gars1, Mrpl42, Mtg1, Mrpl12,
Mrpl32, Lrpprc, Exd2, Mrps23, Mrps2, Mterf1a, Mrpl27, Mrpl35, Mrpl16, Gtpbp10, Mtrf1l, Guf1, Mrps27, Mrpl13, Ngrn, Tars2, Mrps31, Mrpl22, Gfm1, Coa3, Mrps35, Mrpl17, Ybey, Pars2, Mrps33,
Mrrf, Mrpl4, Mrps7, Cox14, Mrps18a, Mrpl58, Mrpl23, Mrps18c, Mrpl41, Mrpl9, Mrpl47, Mrpl20, Mrps21, Mrpl40, Mrpl10, Taco1, Noa1, Ddx28, Yars2, Mrpl52, Dap3, Mettl17, Mrpl51, Mtrf1, Mrm2,
Mtfmt, Mrps10, Iars2, Mrpl36, Mrpl39, Mrpl37, Mrpl57, Mrpl30, Mrps24, Mrps14, Mrpl21, Ppa2, Tufm, Mrpl18, Mrpl14, Mtg2, Kdg4, Mtif2, Lars2, Mrps6, Oxa1l, Mief1, Rbfa, Hemk1, Mterf4,
Tfb1m, Cars2, Mrps34, Mrpl19, Mrps26, Mtif3, Wars2, Mrps11, Slirp, Malsu1, Mrps5, Mrpl54, Eral1, Mrpl50, Mrpl49, Mrps18b, Aurkaip1, Mrpl3, Gatc, Mrps30, Mpv17l2, Mrps15, Nars2, Hars2, Mrpl55,
Mars2, Mrpl45, Mrpl48, Sars2, Mrps25

mtDNA maintenance (31):
Apex1, Atad3a, Dna2, Endog, Exog, Lig3, Mettl4, Mgme1, Mterf1a, Mterf1b, Mterf2, Mutyh, Ogg1, Pif1, Polb, Poldip2, Polg, Polg2, Polq, Polrmt, Ppa2, Primpol, Recql4, Rnaseh1, Ssbp1,
Tfam, Tfb2m, Top1mt, Top3a, Twnk, Ung

Parent terms: is a MitoCarta3.0 mitochondrial proteome
Child terms with annotated genes: mtRNA metabolism (76); Translation (155); mtDNA maintenance (31)
